Glutathione S-transferase mu 4 (gene GSTM4, UniProt A1A4L7, BMDBP01274)

Organism: Bos taurus
Type: enzyme
General function: Involved in glutathione transferase activity

Associated metabolites
Glutathione